Ligand: JNK-IN-8
Type: synthetic organic

Targets:
mitogen-activated protein kinase 10 [MAPK10] (inhibitor, inhibition, family selective; pIC50 9.0; human; PMID 22284361)
mitogen-activated protein kinase 8 [MAPK8] (inhibitor, inhibition, family selective; pIC50 8.3; human; PMID 22284361)
mitogen-activated protein kinase 9 [MAPK9] (inhibitor, inhibition, family selective; pIC50 7.7; human; PMID 22284361)